Ortholog: small subunit ribosomal protein S6
KEGG ortholog K02990
Symbol: RP-S6, MRPS6, rpsF

Pathways
* Ribosome (map03010)

Functional classification
* KEGG Orthology (KO) > Brite Hierarchies > Protein families: genetic information processing > Ribosome
* Ribosome > Ribosomal proteins > Mitochondria/ Chloroplast > Small subunit
* Ribosome > Ribosomal proteins > Bacteria > Small subunit
* Ribosomal proteins [br01610.html] > Ribosomal proteins in prokaryotes and eukaryotes

Genes in model organisms
* Homo sapiens (human): MRPS6
* Mus musculus (house mouse): Mrps6
* Drosophila melanogaster (fruit fly): mRpS6
* Caenorhabditis elegans (nematode): mrps-6
* Saccharomyces cerevisiae (budding yeast): MRP17
* Arabidopsis thaliana (thale cress): AT1G64510, AT3G18760
* Escherichia coli K-12 MG1655: rpsF
* Bacillus subtilis subsp. subtilis 168: rpsF
* Rattus norvegicus (rat): Mrps6
* Danio rerio (zebrafish): mrps6
* Schizosaccharomyces pombe (fission yeast): mrp17
* Oryza sativa japonica (Japanese rice): 4324645, 4334749
* Mycobacterium tuberculosis H37Rv: rpsF
* Pseudomonas aeruginosa PAO1: rpsF
* Synechocystis sp. PCC 6803: rps6

Cross-references
* COG: COG0360
* GO: 0005763 0022627

References
* Bubunenko M et al. Essentiality of ribosomal and transcription antitermination proteins analyzed by systematic gene replacement in Escherichia coli. J Bacteriol 189:2844-53 (2007) doi:10.1128/JB.01713-06
